ATP6V0D2 (Homo sapiens): relations recorded in Recon X
Pathway Commons derived these pairs by rule from the database's reactions. Any PMIDs belong to those reactions, and may not test the pair.

ATP6V0D2 catalyses a step that follows the step catalysed by ABTB2 [PMID 1657986, 10224039, 12054464, 12628346]; AQP8 [PMID 10224039, 12628346, 15749715]; CA1 [PMID 120192, 234739, 1554744, 2169869, 3080418, 4994926 and 21 more]; CA12 [PMID 7574487, 10224039, 11101628, 11172051, 11676494, 12628346 and 1 more]; CA13 [PMID 120192, 234739, 1554744, 2169869, 3080418, 4994926 and 21 more]; CA2 [PMID 120192, 234739, 1554744, 2169869, 3080418, 4994926 and 21 more]; CA3 [PMID 120192, 234739, 1554744, 2169869, 3080418, 4994926 and 21 more]; CA4 [PMID 7574487, 10224039, 11101628, 11172051, 11676494, 12628346 and 1 more]; CA7 [PMID 120192, 234739, 1554744, 2169869, 3080418, 4994926 and 21 more]; CA9 [PMID 7574487, 10224039, 11101628, 11172051, 11676494, 12628346 and 1 more]; CAT [PMID 1657986, 10224039, 12054464, 12628346]; ITPA [PMID 10224039, 10727395, 12628346]; NME1 [PMID 10224039, 12628346]; NME1-NME2 [PMID 10224039, 12628346]; NME2 [PMID 10224039, 12628346]; NME3 [PMID 10224039, 12628346]; NME4 [PMID 10224039, 12628346]; NME5 [PMID 10224039, 12628346]; NME6 [PMID 10224039, 12628346]; NME7 [PMID 10224039, 12628346]; NUDT2 [PMID 7767787, 9479504, 10224039, 12628346]; PKLR [PMID 1896471, 2040271, 3126495, 10224039, 11960989, 12628346 and 5 more]; PKM [PMID 1896471, 2040271, 3126495, 10224039, 11960989, 12628346 and 5 more]; SGPL1 [PMID 1459, 8132483, 10224039, 12628346, 14598172, 18406340]; SLC25A19 [PMID 10224039, 11226231, 12628346].
ATP6V0D2 catalyses a step that follows the step catalysed by SLC25A4 [PMID 2648994, 5840415, 5857365, 9587671, 10224039, 11809823 and 4 more]; SLC5A1 [PMID 2490366, 8063771, 10224039, 11024018, 11034615, 12628346 and 1 more]; TMEM54 [PMID 10224039, 12628346].
ATP6V0D2 catalyses a step that precedes the step catalysed by AK1 [PMID 40615, 10224039, 11912132, 12628346, 17662945]; AK5 [PMID 9434148, 10224039, 12628346]; AK7 [PMID 10224039, 12628346]; GUK1 [PMID 177353, 211390, 6248551, 8663313, 10224039, 12628346 and 1 more]; MTAP [PMID 2543672, 3091600, 6785752, 10224039, 12628346, 16000004 and 2 more]; NME1 [PMID 10224039, 12628346]; NME1-NME2 [PMID 10224039, 12628346]; NME2 [PMID 10224039, 12628346]; NME3 [PMID 10224039, 12628346]; NME4 [PMID 10224039, 12628346]; NME5 [PMID 10224039, 12628346]; NME6 [PMID 10224039, 12628346]; NME7 [PMID 10224039, 12628346]; PKLR [PMID 1896471, 2040271, 3126495, 10224039, 11960989, 12628346 and 5 more]; PKM [PMID 1896471, 2040271, 3126495, 10224039, 11960989, 12628346 and 5 more]; PYGB [PMID 2667896, 3346228, 10224039, 10949035, 12628346, 17662945]; PYGL [PMID 2667896, 3346228, 10224039, 10949035, 12628346, 17662945]; PYGM [PMID 2667896, 3346228, 10224039, 10949035, 12628346, 17662945]; RRM1 [PMID 10224039, 12628346, 14729598]; RRM2 [PMID 10224039, 12628346, 14729598]; SGPL1 [PMID 1459, 8132483, 10224039, 12628346, 14598172, 18406340]; SLC25A4 [PMID 2648994, 5840415, 5857365, 9587671, 10224039, 11809823 and 4 more]; TMEM54 [PMID 10224039, 12628346].
ATP6V0D2 controls consumption of ATP(4-) [PMID 10224039, 12628346, 17662945]; water [PMID 10224039, 12628346, 17662945].
ATP6V0D2 controls production of ADP [PMID 10224039, 12628346]; hydrogenphosphate [PMID 10224039, 12628346, 17662945]; proton [PMID 10224039, 12628346].
ATP6V0D2 is in a complex with ATP6V0A1; ATP6V0A2; ATP6V0A4; ATP6V0B; ATP6V0C; ATP6V0E1; TCIRG1.